RXFP3 (Homo sapiens): relations recorded in Comparative Toxicogenomics Database
Pathway Commons computed the links between genes from records about chemicals. Many just mean that two genes share a chemical or a treatment in the cited papers.

RXFP3 is affected by 2-palmitoylglycerol [PMID 37199045]; 4,4'-sulfonyldiphenol [PMID 31601247]; CGP 52608 [PMID 28238834]; aflatoxin B1 [PMID 27153756]; arsenite(3-) [PMID 23974009]; atrazine [PMID 22378314]; benzo[a]pyrene [PMID 27901495]; paracetamol [PMID 22230336].
RXFP3 is in a complex with RORA.